Organism: Homo sapiens
Source: CORUM
Cell line: human primary skin fibroblasts
Purification: far western blotting; blue native page
Reference: PMID 17438127

Subunits (11):
- NDUFS7 (NADH:ubiquinone oxidoreductase core subunit S7): NADH dehydrogenase [ubiquinone] iron-sulfur protein 7, mitochondrial
- NDUFB8 (NADH:ubiquinone oxidoreductase subunit B8): NADH dehydrogenase [ubiquinone] 1 beta subcomplex subunit 8, mitochondrial
- NDUFV1 (NADH:ubiquinone oxidoreductase core subunit V1): NADH dehydrogenase [ubiquinone] flavoprotein 1, mitochondrial
- NDUFA9 (NADH:ubiquinone oxidoreductase subunit A9): NADH dehydrogenase [ubiquinone] 1 alpha subcomplex subunit 9, mitochondrial
- NDUFS1 (NADH:ubiquinone oxidoreductase core subunit S1): NADH-ubiquinone oxidoreductase 75 kDa subunit, mitochondrial
- NDUFS6 (NADH:ubiquinone oxidoreductase subunit S6): NADH dehydrogenase [ubiquinone] iron-sulfur protein 6, mitochondrial
- NDUFV3 (NADH:ubiquinone oxidoreductase subunit V3): NADH dehydrogenase [ubiquinone] flavoprotein 3, mitochondrial
- NDUFS4 (NADH:ubiquinone oxidoreductase subunit S4): NADH dehydrogenase [ubiquinone] iron-sulfur protein 4, mitochondrial
- NDUFA10 (NADH:ubiquinone oxidoreductase subunit A10): NADH dehydrogenase [ubiquinone] 1 alpha subcomplex subunit 10, mitochondrial
- NDUFV2 (NADH:ubiquinone oxidoreductase core subunit V2): NADH dehydrogenase [ubiquinone] flavoprotein 2, mitochondrial
- NDUFS2 (NADH:ubiquinone oxidoreductase core subunit S2): NADH dehydrogenase [ubiquinone] iron-sulfur protein 2, mitochondrial

Complex: Respiratory chain complex I (incomplete intermediate), mitochondrial
Complex I is the first multiprotein complex of the OXPHOS system and participates in the formation of a proton gradient across the inner mitochondrial membrane coupled to transfer of electrons from NADH to ubiquinone.
Synonyms: NADH:ubiquinone oxidoreductase (EC 1.6.5.3) incomplete intermediate
Functions: mitochondrial inner membrane; oxidative phosphorylation; aerobic respiration; respiratory electron transport chain; protein-containing complex assembly; proton transmembrane transport
